WNT2 (wingless-type MMTV integration site family member 2)
Signalling relations curated in SPIKE. Organism: Homo sapiens.

Member of: WNT (family)
Upstream: SFRP1 inhibits (-) WNT2 by physical interaction [Bafico 1999, PMID 10347172]
Interacts with: FZD1 [PMID 10557084]